Organism: Homo sapiens
Source: HGNC, mainclass

Members (5):
- BEX1, BEX2, BEX3, BEX4, BEX5

Category: Brain expressed X-linked family